# Ertugliflozin (USAN/INN)
KEGG drug D10313

Properties:
  Formula: C22H25ClO7
  Exact mass: 436.1289
  Mol weight: 436.88

Efficacy:
  Antidiabetic, SGLT-2 inhibitor

Targets:
  SLC5A2 (SGLT2)

Metabolism:
  Enzyme: UGT1A9, UGT2B7

Class:
  Antidiabetic agent
  DG02044  Hypoglycemic agent
  DG01794  SGLT2 inhibitor
  Metabolizing enzyme substrate
  DG02924  UGT substrate
  DG03188  UGT1A9 substrate
  DG03190  UGT2B7 substrate

Classification:
  Anatomical Therapeutic Chemical (ATC) classification > A ALIMENTARY TRACT AND METABOLISM > A10 DRUGS USED IN DIABETES > A10B BLOOD GLUCOSE LOWERING DRUGS, EXCL. INSULINS > A10BK Sodium-glucose co-transporter 2 (SGLT2) inhibitors > A10BK04 Ertugliflozin
  Drug groups > Antidiabetic agent > DG02044  Hypoglycemic agent > DG01794  SGLT2 inhibitor > DG02836  Ertugliflozin
  Drug groups > Metabolizing enzyme substrate > DG02924  UGT substrate > DG03188  UGT1A9 substrate > DG02836  Ertugliflozin
  Drug groups > Metabolizing enzyme substrate > DG02924  UGT substrate > DG03190  UGT2B7 substrate > DG02836  Ertugliflozin
  Target-based classification of drugs > Transporters > Solute carrier family > SLC5 > SLC5A2 (SGLT2)
  Drug metabolizing enzymes and transporters [br08309.html] > Drug metabolizing enzymes

Comment:
  Phlorizin derivative
  Treatment of type 2 diabetes
  ATC code: A10BK04
  Chemical structure group: DG02836
  Product (DG02836): D11043<US>
  Product (mixture): D11066<US> D11067<US>

Cross-references:
  CAS: 1210344-57-2
  PubChem: 163312343
  ChEBI: 188719
